Target: HORMAD1
Organism: Homo sapiens
Identifier: Q86X24
Protein name: HORMA domain-containing protein 1

Regulation collected from pathway and interaction resources:
1. FOXP3 (Forkhead box protein P3) regulates transcription of HORMAD1 [HTRIdb; PMID 20554955]

Intercellular roles and location: intracellular